Organism: Francisella tularensis subsp. novicida (strain ATCC 15482 / CCUG 33449 / U112)

Sub-pathway: L-valine from pyruvate
Step 3 of 4: Dihydroxy-acid dehydratase, gene ilvD (FTN_1043), UniProt A0Q6R5, EC 4.2.1.9
  (2R)-2,3-dihydroxy-3-methylbutanoate => 3-methyl-2-oxobutanoate + H2O [RHEA:24809]
  (2R,3R)-2,3-dihydroxy-3-methylpentanoate => (S)-3-methyl-2-oxopentanoate + H2O [RHEA:27694]
  Cofactors: [2Fe-2S] cluster, Mg(2+)
  Evidence for the pathway: by sequence model

Pathway: L-valine biosynthesis (amino-acid biosynthesis) in Francisella tularensis subsp. novicida (strain ATCC 15482 / CCUG 33449 / U112).
